Curated chemical-gene interactions, Comparative Toxicogenomics Database
Organism: Macaca fascicularis

The compound results in decreased expression of protein:
- GLUL (PMID 19520674)

Compound: manganese sulfate (MeSH C039798)
